LRPPRC: innate immunity interactions
Curated in InnateDB. Organism: Homo sapiens.

- ADRB2 physically associates with LRPPRC (physical association). coimmunoprecipitation, epithelial cell, embryonic kidney cell line, PMID 23798571